Citric Acid Cycle in Escherichia coli SMS-3-5
Subsystem of iEcSMS35_1347, a genome-scale metabolic model of Escherichia coli SMS-3-5. It holds 14 reactions and 21 genes.

- Fumarate + H2O <=> L-Malate in the cytosol. Fumarase (EC 4.2.1.2), encoded by fumA or fumC. Rhea 12463, 12461; KEGG R01082; MetaNetX MNXR99705.
- L-Malate + Nicotinamide adenine dinucleotide <=> H+ + Nicotinamide adenine dinucleotide - reduced + Oxaloacetate in the cytosol. Malate dehydrogenase (EC 1.1.1.37, 1.1.1.299), encoded by mdh. Rhea 21432, 21433; KEGG R00342; MetaNetX MNXR101439.
- Acetyl-CoA + H2O + Oxaloacetate => Citrate + Coenzyme A + H+ in the cytosol. Citrate synthase (EC 2.3.3.16, 2.3.3.1, 2.3.3.3), encoded by gltA. Rhea 16847, 16846; KEGG R00351; MetaNetX MNXR96920.
- Citrate <=> Cis-Aconitate + H2O in the cytosol. Aconitase (half-reaction A, Citrate hydro-lyase) (EC 4.2.1.3), encoded by acnB or acnA. Rhea 10230, 10229; KEGG R01325; MetaNetX MNXR95386.
- Cis-Aconitate + H2O <=> Isocitrate in the cytosol. Aconitase (half-reaction B, Isocitrate hydro-lyase) (EC 4.2.1.3), encoded by acnB or acnA. Rhea 22145, 22144; KEGG R01900; MetaNetX MNXR95387.
- Isocitrate + Nicotinamide adenine dinucleotide phosphate <=> 2-Oxoglutarate + CO2 + Nicotinamide adenine dinucleotide phosphate - reduced in the cytosol. Isocitrate dehydrogenase (NADP) (EC 1.1.1.42), encoded by icd. Rhea 19629, 19630; KEGG R00267; MetaNetX MNXR100781.
- 2-Oxoglutarate + Coenzyme A + Nicotinamide adenine dinucleotide => CO2 + Nicotinamide adenine dinucleotide - reduced + Succinyl-CoA in the cytosol. 2-Oxogluterate dehydrogenase (EC 1.2.1.52, 2.3.1.61, 1.8.1.4, 1.2.4.2), encoded by lpdA and sucA and sucB. Rhea 27789, 27788; KEGG R08549; MetaNetX MNXR95655.
- ATP + Coenzyme A + Succinate <=> ADP + Phosphate + Succinyl-CoA in the cytosol. Succinyl-CoA synthetase (ADP-forming) (EC 6.2.1.5), encoded by sucC and sucD. Rhea 17664, 17663; KEGG R00405; MetaNetX MNXR104635.
- Citrate => Acetate + Oxaloacetate in the cytosol. Citrate lyase (EC 4.1.3.6), encoded by (citF and citE and citD) and citX. Rhea 10763, 10762; KEGG R00362; MetaNetX MNXR96731.
- L-Malate + O2 <=> Hydrogen peroxide + Oxaloacetate in the cytosol. Malate oxidase (EC 1.1.5.4), no gene assigned. Rhea 10513, 10512; KEGG R00360; MetaNetX MNXR101715.
- L-Malate + Ubiquinone-8 => Oxaloacetate + Ubiquinol-8 in the cytosol. Malate dehydrogenase (ubiquinone 8 as acceptor), encoded by mqo. Rhea 29084, 29086; MetaNetX MNXR101440.
- L-Malate + Menaquinone 8 => Menaquinol 8 + Oxaloacetate in the cytosol. Malate dehydrogenase (menaquinone 8 as acceptor), encoded by mqo. Rhea 29090, 29089; MetaNetX MNXR101441.
- Fumarate + Menaquinol 8 => Menaquinone 8 + Succinate in the cytosol. Fumarate reductase, encoded by frdD and frdC and frdB and frdA. Rhea 29216, 29215; MetaNetX MNXR99637.
- 2-Demethylmenaquinol 8 + Fumarate => 2-Demethylmenaquinone 8 + Succinate in the cytosol. Fumarate reductase (EC 1.3.99.1), encoded by frdD and frdC and frdB and frdA. MetaNetX MNXR99639.

Genes: acnB, acnA, lpdA, sucA, sucB, citF, citE, citD, citX, gltA, fumA, fumC, frdD, frdC, frdB, frdA, icd, mdh, mqo, sucC, sucD